pla2g12b, phospholipase A2, group XIIB (Danio rerio)
====================================================

Lipid-related gene in the LIPID MAPS Proteome Database (LMP011777). Gene ID 406739. UniProt Q7ZTY1.

Synonyms: zgc:56487; zgc:77746; wu:fb26d02; wu:fb99g06; wu:fc91d12; zgc:111897
GO function: calcium ion binding (IEA); phospholipase A2 activity (IEA)
GO process: lipid catabolic process (IEA)
GO component: extracellular region (IEA)
Domains: Phospholipase A2 domain; Phospholipase A2, group XII secretory